An enzyme

Reaction
acetyl-CoA + D-glucosamine = CoA + N-acetyl-D-glucosamine

Reactions in KEGG
Acetyl-CoA + D-Glucosamine <=> CoA + N-Acetyl-D-glucosamine (R01204)

Substrates
acetyl-CoA; D-glucosamine

Products
CoA; N-acetyl-D-glucosamine

Pathways
Amino sugar and nucleotide sugar metabolism (map00520)
Metabolic pathways (map01100)

This enzyme is glucosamine N-acetyltransferase.
EC 2.3.1.3
Class: Transferases > Acyltransferases > Transferring groups other than aminoacyl groups
Systematic name: acetyl-CoA:D-glucosamine N-acetyltransferase
Also called: glucosamine acetylase; glucosamine acetyltransferase

History
EC 2.3.1.3 created 1961

References
CHOU TC and SOODAK M. The acetylation of d-glucosamine by pigeon liver extracts. J Biol Chem 196:105-9 (1952) PMID:12980946
